Class: transporter

Members:
ATPase 13A1: ATP13A1 (ATPase 13A1)
ATPase cation transporting 13A2: ATP13A2 (ATPase cation transporting 13A2)
ATPase 13A3: ATP13A3 (ATPase 13A3)
ATPase 13A4: ATP13A4 (ATPase 13A4)
ATPase 13A5: ATP13A5 (ATPase 13A5)

Target family: P5 P-type ATPases: Mn2+-ATPases